Relations of Homo sapiens TUSC2 in Comparative Toxicogenomics Database, through Pathway Commons
Pathway Commons computed the links between genes from records about chemicals. Many just mean that two genes share a chemical or a treatment in the cited papers.

TUSC2 has its expression controlled by INS [PMID 28628672].
TUSC2 has its state changed by AQP7 [PMID 11972053, 32406909]; AQP9 [PMID 11972053, 19341753, 32406909]; AS3MT [PMID 28537708, 32406909]; CTSL [PMID 23968587, 32406909]; GSTO1 [PMID 16930657, 32406909]; PNP [PMID 12928150, 19248796, 32406909]; SLCO1B1 [PMID 16479312, 32406909].
TUSC2 is affected by 3-isobutyl-1-methyl-7H-xanthine [PMID 28628672]; FR900359 [PMID 37730182]; aflatoxin B1 [PMID 27153756]; arsenite(3-) [PMID 32406909]; benzo[a]pyrene [PMID 27901495]; bisphenol A [PMID 28628672]; bisphenol F [PMID 28628672]; cadmium atom [PMID 24284285]; cisplatin [PMID 24280081, 27392435]; copper(II) sulfate [PMID 19549813]; dexamethasone [PMID 28628672]; disodium selenite [PMID 18175754]; ethyl methanesulfonate [PMID 23649840]; indometacin [PMID 28628672]; leflunomide [PMID 28988120, 29427785]; malathion [PMID 32069766]; methyl methanesulfonate [PMID 23649840]; sunitinib [PMID 31533062]; valproic acid [PMID 17963808, 23179753, 25979313, 28001369, 29154799]; vorinostat [PMID 20543569].
TUSC2 is in a complex with G3BP1.